CRTC3: innate immunity interactions
Curated in InnateDB. Organism: Homo sapiens.

- CRTC3 interacts with CREB1 (physical association; CRTC3 dna). chromatin immunoprecipitation array, lymphocyte, chronic myeloid leukemia cell line, PMID 18160048